Factors that drive TAM differentiation and polarization
Focusing on the interplay between tumor-associated macrophages and tumor microenvironment: from mechanism to intervention. Hancheng Wu, et al. Theranostics. 2025;15(15). PMC12315823, F2

Factors that drive TAM differentiation and polarization. (A) TAMs can originate either from embryonic precursors in yolk sac and fetal liver, or from bone marrow-derived monocytes. Many factors, including CSF-1, IL-34, IL-10, IL-4Rα signals, CSF-2, GM-CSF and unknown factors, promote monocyte-to-macrophage differentiation. In contrast, CD244 inhibits the differentiation of anti-tumor macrophages. Human monocytes can be divided into the classical CD14++CD16-, intermediate CD14++CD16+, and non-classical CD14+CD16++ monocytes. (B) IFN-γ, LPS, ginseng-derived nanoparticles and arenobufagin drive M1 TAM polarization, metabolically characterized by aerobic glycolysis, whereas IL-4, IL-10, IL-13, hypoxia and lactate drive M2 TAM polarization, characterized by oxidative metabolism. Intrinsic signaling pathways, including PI3K, mTORC1, HIF-1α and Notch signals, are involved in M1 TAM polarization, whereas mTORC2, HIF-2α, AMPK, PPARs, glutamine, lactate and C/EBPβ signals are involved in M2 TAM polarization. Moreover, M2 TAMs can be divided into 4 subgroups: M2a macrophages induced by IL-4 and IL-13, M2b macrophages induced by immune complexes, IL-1β and TLR agonists, M2c macrophages induced by IL-10, TGF-β and glucocorticoids, and M2d macrophages induced by leukemia inhibitory factor and IL-6

Candidate Homo sapiens genes, from OCR of the figure and alias matching: TAM, CSF1, CSF2, IFNG, CD244, CD14
